MNXR106475: acetaldehyde:acceptor oxidoreductase

Reaction: Reduced acceptor + acetate = acetaldehyde + Acceptor + H2O
Not balanced or not checked.
Compounds:
- Reduced acceptor (MNXM1102419; keggC:C00030)
- acetate (MNXM26; chebi:30089), C2H3O2, charge -1, SMILES CC(=O)[O-]
- acetaldehyde (MNXM75; chebi:15343), C2H4O, charge 0, SMILES CC=O
- Acceptor (MNXM8975; keggC:C00028)
- H2O (WATER; mnx:WATER), H2O, charge 0, SMILES [H]O[H]
EC numbers: 1.2.99.6 (carboxylate reductase)

The same reaction in each source database:
- KEGG R00326 (acetaldehyde:acceptor oxidoreductase): Acetaldehyde + Acceptor + H2O <=> Acetate + Reduced acceptor
